Illustration of the hypoxia-inducible factor (HIF) activation pathway, highlighting hydroxylation and acetylation of HIF-1A depending on cellular oxygen tension, that is, normoxia and hypoxia
The Ubiquitin–Proteasome System and Cardiovascular Disease. Saul R. Powell, et al. Prog Mol Biol Transl Sci. ;109:295-346. PMC3743449, Fig. 5

Illustration of the hypoxia-inducible factor (HIF) activation pathway, highlighting hydroxylation and acetylation of HIF-1α depending on cellular oxygen tension, that is, normoxia and hypoxia. Hydroxylation of the proline residues 402 and 564 of HIF-1α allows recognition by the ubiquitin system, and thereby labeling for degradation by the proteasome complex. Modified and reproduced with permission from the American Heart Association.

Automatic matches of the figure's words to Homo sapiens gene names (unchecked): EGF, IGF2, IGF1, IL1B, MTOR, VHL, TGFA, HGF, PGF, MIF, TF
